acetate:[acyl-carrier-protein] ligase (AMP-forming)
KEGG reaction R09475

Equation
ATP + Acetate + Acyl-carrier protein <=> AMP + Diphosphate + Acetyl-[acyl-carrier protein]

Compounds
- ATP (C00002, C10H16N5O13P3)
- Diphosphate (C00013, H4P2O7)
- AMP (C00020, C10H14N5O7P)
- Acetate (C00033, C2H4O2)
- Acyl-carrier protein (C00229, HSR)
- Acetyl-[acyl-carrier protein] (C03939, C2H3OSR)

Substrate-product pairs
- Acetate / Acetyl-[acyl-carrier protein] (RC00012)
- Acyl-carrier protein / Acetyl-[acyl-carrier protein] (RC00039)

Enzymes
- acetate---[acyl-carrier protein] ligase (EC 6.2.1.35)

Cross-references
- RHEA: 31342
